Organism: Saccharomyces cerevisiae S288C
EC: 2.3.1.181
General function: protein lipoylation
Specific function: Catalyzes the transfer of endogenously produced octanoic acid from octanoyl-acyl-carrier-protein onto the lipoyl domains of lipoate-dependent enzymes. Lipoyl-ACP can also act as a substrate although octanoyl-ACP is likely to be the physiological substrate (By similarity).

## Pathways
Lipoic acid metabolism (PW002499); Lipoic acid metabolism (ec00785)

## Reactions
Lipoyl-ACP + apoprotein => Protein N6-(lipoyl)lysine + [ACP]
Octanoyl-[acyl-carrier protein] + apoprotein => Protein N6-(octanoyl)lysine + [ACP]

## Gene Ontology
Function: ligase activity; mitochondrion; lipoyl(octanoyl) transferase activity; octanoyltransferase activity; lipoate biosynthetic process; protein lipoylation

Protein: Octanoyltransferase, mitochondrial (LIP2, YLR239C, UniProt Q06005); also called Lipoate biosynthesis protein, Lipoate-protein ligase, Lipoyl ligase, Lipoyl/octanoyl transferase, Octanoyl-[acyl-carrier-protein]-protein N-octanoyltransferase